A KEGG ortholog group

[Reactions catalysed]
* Chlorophyll a + 2 H+ <=> Pheophytin a + Magnesium cation (R08584)
* Chlorophyllide + 2 H+ <=> Pheophorbide a + Magnesium cation (R09033)

[Pathways]
* Porphyrin metabolism (map00860)
* Biosynthesis of secondary metabolites (map01110)

[Functional classification]
* Enzymes > 4. Lyases > 4.99  Other lyases > 4.99.1  Sole sub-subclass for lyases that do not belong in the other subclasses > 4.99.1.10  this ortholog

Name of this ortholog: magnesium dechelatase
KEGG ortholog K22013
Symbol: SGR, SGRL
EC: 4.99.1.10

[Genes in model organisms]
* Arabidopsis thaliana (thale cress): AT1G44000, AT4G11910, AT4G11911, NYE1
* Oryza sativa japonica (Japanese rice): P0515E01.8

[References]
* Shimoda Y et al. Arabidopsis STAY-GREEN, Mendel's Green Cotyledon Gene, Encodes Magnesium-Dechelatase. Plant Cell tpc.00428.2016 (2016) doi:10.1105/tpc.16.00428
